The molecular mechanisms related to astrocytes activation by the SARS-CoV-2 and S protein
Unraveling the SARS-CoV-2 spike protein long-term effect on neuro-PASC. Filipe Menezes, et al. Front Cell Neurosci. 2024;18(NA). PMC11688492, F4

Schematic overview of the molecular mechanisms related to astrocytes activation by the SARS-CoV-2 and S protein. “Astrogliosis” astrocyte activation can be mediated by interplay between CD147/DPP4 and NRP1 receptors and SARS-CoV-2 and S protein. CD147/DPP4 activation may enhance proinflammatory cytokines, VEGF production and NRP1 activation. Furthermore, VEGF-VEGF-R2/NRP1 is able to induce angiogenesis, migration and disruption of TJ proteins in BBB capillary endothelial cells. In addition, excess VEGF can activate the ADAM9/10 metalloproteinases with the consequent release of the extracellular domain of NRP1 and cytoplasmic tail, inhibiting the VEGF-NRP1 signaling pathway in a negative feedback fashion. Figure created with BioRender.com

Text mining of the figure suggests these Homo sapiens genes: NRP1, MMP9, DPP4
